Model of NGF/TrkA-mediated Rab5 inactivation and establishment of signaling endosomes
Nerve Growth Factor-mediated Neurite Outgrowth via Regulation of Rab5. Jay Liu, et al. Mol Biol Cell. 2007 Apr;18(4):1375-1384. PMC1838971, F10

Model of NGF/TrkA-mediated Rab5 inactivation and establishment of signaling endosomes. NGF binds TrkA and induces its endocytosis. TrkA-associated RabGAP5 inactivates Rab5 by promoting its GTP hydrolysis. As a result, the TrkA-containing endocytic vesicles cannot fuse with early endosomes and enter the endocytic pathway. This population of TrkA-containing endocytic vesicles is thus diverted from the conventional endocytic pathway and specializes to become the signaling endosomes.

Text mining of the figure suggests these Homo sapiens genes: NTRK1, RAB5A, NGF, SGSM3
